Pathway: heme A biosynthesis
Organism: Roseobacter denitrificans (strain ATCC 33942 / OCh 114) (Erythrobacter sp. (strain OCh 114)) (Roseobacter denitrificans)

Class: Porphyrin-containing compound metabolism

Sub-pathway: heme A from heme O
Step 1 of 1: Heme A synthase, gene ctaA (RD1_2728), UniProt Q165T0, EC 1.17.99.9
  Fe(II)-heme o + 2 A + H2O => Fe(II)-heme a + 2 AH2 [RHEA:63388]
  Cofactors: heme b
  Location: Cell membrane; Multi-pass membrane protein
  Evidence for the pathway: by sequence model
